Pathway figure: Interactions between cells in the tumour microenvironment
Paper: Updates on mechanistic insights and targeting of tumour metastasis. Zeru Feng, et al. J Cell Mol Med. 2020 Feb;24(3):2076-2086. PMC7011147, F2
Automatic matches of the figure's words to Homo sapiens gene names (unchecked): AN, TAM, EGF
Automatic matches of the figure's words to Mus musculus gene names (unchecked): 106821731, Egf, Caf

Caption: Interactions between cells in the tumour microenvironment. A, Tumour and CAFs‐derived cytokines can recruit macrophages and then produce a large number of associated cytokines, such as EGF, VEGF and TGF‐β, and the high expression of HIF‐1 and HIF‐2 promotes the formation of vascular mimicry. Angiopoietin Tie2 also makes some differences. B, The EMT of CTCs can promote the selective distal implantation of tumour. C, MDSCs in the pre‐metastatic microenvironment can promote further amplification through the S1PR1‐STATs signalling pathway. D, Tumour cells present autoantigens to DCs and regulate T cell differentiation, thus affecting tumour development through Treg cells, CD4+ T cells and CD8+ T cells by immune actions. E, CAFs are abundant in tumour microenvironment and an important cytokines source
